Actionable nodes of the autophagy pathway
Targeting Autophagy to Treat Cancer: Challenges and Opportunities. Junghyun Lim, et al. Front Pharmacol. 2020;11:590344. PMC7768823, F1

Actionable nodes of the autophagy pathway. The process of autophagy begins with generation of the initiation complex. Its substrates include factors critical for phagophore nucleation. This is also called the Vps34 complex and is involved in initiation of autophagy as well as endosome maturation. The lipid kinase activity of Vps34 generates PI3P on the target membrane, forming the omegasome upon which the autophagy nucleation complex forms. The ER is depicted as a membrane source for the omegasome, but other membranous compartments have also been described. The autophagy elongation machinery includes an E1-E2-E3-like process that ultimately results in lipidation of ATG8 family proteins, thereby identifying a mature autophagosome. Two conjugation systems are illustrated: the ATG8 conjugation system (red) transfers LC3/ATG8 to the E2-like protein ATG3. The ATG12 conjugation system (green) generates the E3-like complex by transferring ATG12 onto ATG5. Association of the ATG5-12 fusion with ATG16L1 forms the ATG16L1 complex; this acts in an E3-like manner to transfer ATG8/LC3 onto phosphatidyl ethanolamine (PE), thereby completing the lipidation process. Cysteine proteases of the ATG4 family cleave ATG8/LC3 from the cytosolic face of the autolysosome for re-use. ATG4 family proteins are critical in the initial activation of ATG8/LC3 by exposing the C-terminal glycine for conjugation. As depicted, several members of core autophagy machinery have been assessed in genetic and pharmacological models for their role in cancer biology. Additional details of genetic models are provided in . A more extensive list of pharmacological inhibitors is provided in . Created with BioRender.com.

Candidate Homo sapiens genes, from OCR of the figure and alias matching: ULK1, ULK2, ATG13, ATG101, AMBRA1, ATG5, ATG12, ATG7, ATG3, ATG10
